Reaction: (2R)-hydroxytetradecanoate (MNXM146683) + H2O (WATER) = tetradecanoate (MNXM314) + H2O2 (MNXM732620)
Mass and charge balanced.

The same reaction in each source database:
- Rhea: tetradecanoate + H2O2 = (2R)-hydroxytetradecanoate + H2O

Names: fatty-acid peroxygenase
EC numbers: 1.11.2.4 (fatty-acid peroxygenase)
Source identifiers: Rhea 46028
MetaNetX MNXR168791
